# feruloyl-CoA 6-hydroxylase
EC 1.14.11.61
Class: Oxidoreductases > Acting on paired donors, with incorporation or reduction of molecular oxygen > With 2-oxoglutarate as one donor, and incorporation of one atom of oxygen into each donor
Systematic name: feruloyl-CoA,2-oxoglutarate:oxygen oxidoreductase (6-hydroxylating)

Reaction
- trans-feruloyl-CoA + 2-oxoglutarate + O2 = trans-6-hydroxyferuloyl-CoA + succinate + CO2

Reactions in KEGG
- Feruloyl-CoA + 2-Oxoglutarate + Oxygen <=> 6-Hydroxyferuloyl-CoA + Succinate + CO2 (R11549)

Substrates
- trans-feruloyl-CoA; 2-oxoglutarate; O2

Products
- 6-hydroxyferuloyl-CoA; succinate; CO2

Pathways
- Biosynthesis of various plant secondary metabolites (map00999)
- Biosynthesis of secondary metabolites (map01110)

Comment
- Requires iron(II) and ascorbate. The product spontaneously undergoes trans-cis isomerization and lactonization to form scopoletin, liberating CoA in the process. The enzymes from the plants Ruta graveolens and Ipomoea batatas also act on trans-4-coumaroyl-CoA. cf. EC 1.14.11.62, trans-4-coumaroyl-CoA 2-hydroxylase.

Orthologs
- feruloyl-CoA 6-hydroxylase / trans-4-coumaroyl-CoA 2-hydroxylase (DIOX4, IB2, K23378)
- feruloyl-CoA 6-hydroxylase (F6H, K06892): Arabidopsis AT1G55290, AT3G13610

History
- EC 1.14.11.61 created 2019

References
- Kai K et al. Scopoletin is biosynthesized via ortho-hydroxylation of feruloyl CoA by a 2-oxoglutarate-dependent dioxygenase in Arabidopsis thaliana. Plant J 55:989-99 (2008) PMID:18547395
- Bayoumi SA et al. Biosynthesis of scopoletin and scopolin in cassava roots during post-harvest physiological deterioration: the E-Z-isomerisation stage. Phytochemistry 69:2928-36 (2008) PMID:19004461
- Vialart G et al. A 2-oxoglutarate-dependent dioxygenase from Ruta graveolens L. exhibits p-coumaroyl CoA 2'-hydroxylase activity (C2'H): a missing step in the synthesis of umbelliferone in plants. Plant J 70:460-70 (2012) PMID:22168819
- Matsumoto S et al. Molecular cloning and functional analysis of the ortho-hydroxylases of p-coumaroyl coenzyme A/feruloyl coenzyme A involved in formation of umbelliferone and scopoletin in sweet potato, Ipomoea batatas (L.) Lam. Phytochemistry 74:49-57 (2012) PMID:22169019
